A KEGG ortholog group

This ortholog is Betalipothrixvirus putative helicase.
KEGG ortholog K26894
